EC 1.14.15.3: alkane 1-monooxygenase (BRENDA) (part 2 of 5)
Reaction: Octane + reduced rubredoxin + O2 + 2 H+ = 1-Octanol + oxidized rubredoxin + H2O

Protein in Oryctolagus cuniculus: rabbit [Sawamura 1993, Helvig 1997, Koike 1997, Loughran 2000]
Natural substrates and products in Oryctolagus cuniculus: n-alkane + NAD(P)H + H+ + O2 -> n-alkanol + NAD(P)+ + H2O [Sawamura 1993, Helvig 1997, Koike 1997]; arachidonic acid + NADPH + H+ + O2 -> 20-hydroxyeicosatetraenoic acid + NADP+ + H2O [Loughran 2000]
Substrates and products in Oryctolagus cuniculus: (n-1)-alkanoate + NADPH + H+ + O2 -> (omega-1)-hydroxy-n-alkanoate + NADP+ + H2O (chain length C10-C16) [Sawamura 1993]; arachidonic acid + NAD(P)H + H+ + O2 -> 20-hydroxyicosa-5,8,11,14-tetraenoic acid + NAD(P)+ + H2O [Sawamura 1993, Koike 1997, Loughran 2000]; fatty acid + NAD(P)H + H+ + O2 -> omega-hydroxy fatty acid + NAD(P)+ + H2O (chain length C10-C19) [Sawamura 1993]; fatty acid + NAD(P)H + H+ + O2 -> omega-hydroxy fatty acid + NAD(P)+ + H2O (NADPH-P450 reductase and cytochrome b5 are part of the enzyme system) [Sawamura 1993, Koike 1997, Loughran 2000]; lauric acid + NAD(P)H + H+ + O2 -> 12-hydroxydodecanoic acid + NAD(P)+ + H2O [Sawamura 1993, Helvig 1997, Koike 1997, Loughran 2000]; palmitic acid + NAD(P)H + H+ + O2 -> 16-hydroxyhexadecanoic acid + NAD(P)+ + H2O [Sawamura 1993, Koike 1997]; prostaglandin A1 + [reduced NADPH-hemoprotein reductase] + O2 -> ? [Sawamura 1993, Koike 1997]; prostaglandin A2 + NADPH + O2 -> ? [Sawamura 1993, Koike 1997]; fatty acid + NAD(P)H + H+ + O2 -> omega-hydroxy fatty acid + NAD(P)+ + H2O [Helvig 1997]; (n-1)-alkanoate + NADPH + H+ + O2 -> (omega-1)-hydroxy-n-alkanoate + NADP+ + H2O [Koike 1997]; fatty acid + NAD(P)H + H+ + O2 -> omega-hydroxy fatty acid + NAD(P)+ + H2O (laurate and arachidonic acid) [Loughran 2000]; prostaglandin E1 + NADPH + O2 -> ? [Loughran 2000]
Cofactors in Oryctolagus cuniculus: NADPH [Sawamura 1993, Helvig 1997, Loughran 2000]
Metals and ions in Oryctolagus cuniculus: Fe [Loughran 2000]
Inhibitors (-) in Oryctolagus cuniculus: 11-dodecynoic acid (completely inhibited lauric acid omega-hydroxylation) [Helvig 1997]
kcat in Oryctolagus cuniculus: 0.0267 s-1 for laurate (CYP4A7, R90W mutant, omega-hydroxylation) [Loughran 2000]; 0.117 s-1 for laurate (CYP4A4wt, omega-hydroxylation) [Loughran 2000]; 0.167 s-1 for arachidonic acid (CYP4A7, R90W mutant, omega-hydroxylation) [Loughran 2000]; 0.183 s-1 for prostaglandin E1 (CYP4A7wt, omega-hydroxylation) [Loughran 2000]; 0.2 s-1 for laurate (CYP4A7, R90W/W93S mutant, omega-hydroxylation) [Loughran 2000]; 0.217 s-1 for arachidonic acid (CYP4A7, R90W/W93S mutant, omega-hydroxylation) [Loughran 2000]; 0.25 s-1 for prostaglandin E1 (CYP4A7, R90W/W93S mutant, omega-hydroxylation) [Loughran 2000]; 0.283 s-1 for prostaglandin E1 (CYP4A7, R90W mutant, omega-hydroxylation) [Loughran 2000]; 0.3 s-1 for prostaglandin E1 (CYP4A7, W93S mutant, omega-hydroxylation) [Loughran 2000]; 0.3 s-1 for prostaglandin E1 (CYP4A7, S255F mutant, omega-hydroxylation) [Loughran 2000]; 0.3 s-1 for prostaglandin E1 (CYP4A7, H206Y/S255F mutant, omega-hydroxylation) [Loughran 2000]; 0.383 s-1 for prostaglandin E1 (CYP4A4wt, omega-hydroxylation) [Loughran 2000]; 0.417 s-1 for prostaglandin E1 (CYP4A7, H206Y mutant, omega-hydroxylation) [Loughran 2000]; 0.45 s-1 for arachidonic acid (CYP4A7, W93S mutant, omega-hydroxylation) [Loughran 2000]; 0.5 s-1 for laurate (CYP4A7, W93S mutant, omega-hydroxylation) [Loughran 2000]; 0.717 s-1 for arachidonic acid (CYP4A7wt, omega-hydroxylation) [Loughran 2000]; 0.767 s-1 for laurate (CYP4A7wt, omega-hydroxylation) [Loughran 2000]; 0.783 s-1 for arachidonic acid (CYP4A4wt, omega-hydroxylation) [Loughran 2000]; 2.15 s-1 for arachidonic acid (CYP4A7, S255F mutant, omega-hydroxylation) [Loughran 2000]; 2.17 s-1 for arachidonic acid (CYP4A7, H206Y/S255F mutant, omega-hydroxylation) [Loughran 2000]; 2.23 s-1 for laurate (CYP4A7, H206Y mutant, omega-hydroxylation) [Loughran 2000]; 2.33 s-1 for arachidonic acid (CYP4A7, H206Y mutant, omega-hydroxylation) [Loughran 2000]; 2.45 s-1 for laurate (CYP4A7, H206Y/S255F mutant, omega-hydroxylation) [Loughran 2000]; 2.67 s-1 for laurate (CYP4A7, S255F mutant, omega-hydroxylation) [Loughran 2000]
Localisation in Oryctolagus cuniculus: microsome [Sawamura 1993, Helvig 1997, Koike 1997]
Source tissue in Oryctolagus cuniculus: renal cortex [Sawamura 1993, Helvig 1997]; small intestine [Koike 1997]
Variants in Oryctolagus cuniculus: H206Y (gene CYP4A7) [Loughran 2000]; H206Y/S255F (gene CYP4A7) [Loughran 2000]; R90W (gene CYP4A7) [Loughran 2000]; R90W/W93S (gene CYP4A7) [Loughran 2000]; S255F (gene CYP4A7) [Loughran 2000]; W93S (gene CYP4A7) [Loughran 2000]
Molecular weight in Oryctolagus cuniculus: 53000 Da (SDS-PAGE) [Koike 1997]
pH optimum in Oryctolagus cuniculus: 7 (Tris buffer) [Sawamura 1993]; 8 (potassium phosphate buffer) [Sawamura 1993]
Storage in Oryctolagus cuniculus: -30°C, 1 month, loss of 50% activity towards prostaglandin A1 [Sawamura 1993]; -30°C, 3 years, no loss of activity towards laurate [Sawamura 1993]
Cloning in Oryctolagus cuniculus: expressed in Escherichia coli strain XL1 and SCS1 [Loughran 2000]

Protein in Pusillimonas sp. T7-7: studied in [Li 2013]
Substrates and products in Pusillimonas sp. T7-7: 1-hexadecene + reduced rubredoxin + O2 -> ? + oxidized rubredoxin + H2O [Li 2013]; 1-octadecene + reduced rubredoxin + O2 -> ? + oxidized rubredoxin + H2O [Li 2013]; decane + reduced rubredoxin + O2 -> 1-decanol + oxidized rubredoxin + H2O [Li 2013]; dodecane + reduced rubredoxin + O2 -> 1-dodecanol + oxidized rubredoxin + H2O [Li 2013]; heptadecane + reduced rubredoxin + O2 -> 1-heptadecanol + oxidized rubredoxin + H2O [Li 2013]; hexadecane + reduced rubredoxin + O2 -> 1-hexadecanol + oxidized rubredoxin + H2O [Li 2013]; hexane + reduced rubredoxin + O2 -> 1-hexanol + oxidized rubredoxin + H2O [Li 2013]; methane sulfonic acid + reduced rubredoxin + O2 -> ? + oxidized rubredoxin + H2O [Li 2013]; substrate specificity of the alkane hydroxylase large subunit, overview. Poor activity with 1-tetradecanol, no activity with octacosane, benzene, sodium benzoate, toluene, catechol, biphenyl, 1-hexadecanol, 1-stearyl alcohol, isooctane, pristine, and squalane [Li 2013]; nitromethane + reduced rubredoxin + O2 -> ? + oxidized rubredoxin + H2O [Li 2013]; octadecane + reduced rubredoxin + O2 -> 1-octadecanol + oxidized rubredoxin + H2O [Li 2013]; octane + reduced rubredoxin + O2 -> 1-octanol + oxidized rubredoxin + H2O [Li 2013]; pentadecane + reduced rubredoxin + O2 -> 1-pentadecanol + oxidized rubredoxin + H2O (best substrate) [Li 2013]; pentane + reduced rubredoxin + O2 -> 1-pentanol + oxidized rubredoxin + H2O [Li 2013]; tetracosane + reduced rubredoxin + O2 -> 1-tetracosanol + oxidized rubredoxin + H2O [Li 2013]
Cofactors in Pusillimonas sp. T7-7: Ferredoxin (Rieske-type alkane monooxygenase with Rieske-type [2Fe-2S]2 center) [Li 2013]; NADH (NADH-dependent alkane monooxygenase activity (C5 to C24), the alkane oxidation is coupled to NADH consumption) [Li 2013]
Metals and ions in Pusillimonas sp. T7-7: Al3+ (activates) [Li 2013]; Fe2+ (required for the ferredoxin cofactor, activates) [Li 2013]; no or poor effects by Na and K+ [Li 2013]
Inhibitors (-) in Pusillimonas sp. T7-7: Ca2+ [Li 2013]; Co2+ [Li 2013]; Cu2+ [Li 2013]; EDTA [Li 2013]; Mg2+ [Li 2013]; Mn2+ [Li 2013]; Ni2+ [Li 2013]; Pb2+ [Li 2013]; Zn2+ [Li 2013]
KM in Pusillimonas sp. T7-7: 0.0182 mM for pentadecane (pH 7.5, 30°C, recombinant alkane hydroxylase large subunit) [Li 2013]
Function in Pusillimonas sp. T7-7: the alkane hydroxylase system consists of the alkane hydroxylase large subunit, the alkane hydroxylase small subunit, the NADH-dependent reductase subunit, and the ferredoxin subunit. Analysis of the interaction between large and small subunits of the monooxygenase, overview [Li 2013]
Source tissue in Pusillimonas sp. T7-7: strain T7-7 is able to utilize diesel oils, C5 to C30 alkane, as a sole carbon and energy source [Li 2013]
Subunits in Pusillimonas sp. T7-7: the alkane hydroxylase system consists of the alkane hydroxylase large subunit, the alkane hydroxylase small subunit, the NADH-dependent reductase subunit, and the ferredoxin subunit [Li 2013]; trimer (3 * 53000, recombinant His6-tagged alkane hydroxylase large subunit, SDS-PAGE) [Li 2013]
Molecular weight in Pusillimonas sp. T7-7: 53000 Da (3 * 53000, recombinant His6-tagged alkane hydroxylase large subunit, SDS-PAGE) [Li 2013]; 160000 Da (recombinant His6-tagged alkane hydroxylase large subunit, native PAGE) [Li 2013]
pH optimum in Pusillimonas sp. T7-7: 7.5 (alkane hydroxylase large subunit) [Li 2013]
Temperature optimum in Pusillimonas sp. T7-7: 30 °C (alkane hydroxylase large subunit) [Li 2013]
Cloning in Pusillimonas sp. T7-7: recombinant expression of His6-tagged enzyme system components in Escherichia coli strain BL21(DE3) [Li 2013]
Purification in Pusillimonas sp. T7-7: recombinant His6-tagged enzyme system components from Escherichia coli strain BL21(DE3) by nickel affinity chromatography [Li 2013]
Names used in Pusillimonas sp. T7-7: alkane hydroxylase [Li 2013]; Rieske-type alkane monooxygenase [Li 2013]

Protein in Alcanivorax borkumensis: studied in [van Beilen 2005a, Smits 2002, Naing 2013]; ahpG2 (Q5K133), ahpG1 (Q5K134) [van Beilen 2006]; alkB1 (Q0VKZ3), alkB2 (Q0VTH3) [Kadri 2018]
Natural substrates and products in Alcanivorax borkumensis: n-alkane + NAD(P)H + H+ + O2 -> n-alkanol + NAD(P)+ + H2O [van Beilen 2005a]; octane + reduced rubredoxin + O2 -> 1-octanol + oxidized rubredoxin + H2O [Naing 2013]
Substrates and products in Alcanivorax borkumensis: substrates are alkanes of chain length C8 to C12 [Smits 2002]; bicyclohexane + reduced rubredoxin + O2 -> ? + oxidized rubredoxin + H2O (i.e. bicyclo[3.1.0]hexane, no distinction between the 2- and 3-positions, reaction via formation of a substrate radical that persists in the active site) [Naing 2013]; methylphenylcyclopropane + reduced rubredoxin + O2 -> 1-phenylbut-3-en-1-ol + oxidized rubredoxin + H2O (reaction via formation of a substrate radical that persists in the active site) [Naing 2013]; AbAlkB can catalyze the hydroxylation of a large number of aromatic compounds and linear and cyclic alkanes. It does not catalyze the hydroxylation of alkanes with a chain length longer than 15 carbons, nor does it hydroxylate sterically hindered C-H bonds. GC-MS product analysis, overview. AbAlkB hydroxylates the terminal methyl group of medium chain alkanes, where octane is apparently close to the optimal chain length [Naing 2013]; norcarane + reduced rubredoxin + O2 -> ? + oxidized rubredoxin + H2O (i.e. bicyclo[4.1.0]heptane, oxidation preferentially occurs at the less sterically hindered 3-position, reaction via formation of a substrate radical that persists in the active site) [Naing 2013]; remediation by the enzyme of petroleum hydrocarbons, hexane, hexadecane and motor oil as model substrates. Hexane can be degraded by the alkane hydroxylase AlkB1, hexadecane can be degraded by the alkane hydroxylase AlkB2 and the motor oil can be degraded by both AlkB1 and AlkB2, since it contains a mixture of C10-C50 other than monoaromatic and polyaromatic hydrocarbons [Kadri 2018]; n-hexadecane + 2 reduced rubredoxin + O2 + 2 H+ -> 1-hexadecanol + 2 oxidized rubredoxin + H2O (during 10 days of incubation, 86.6% of HXD is degraded by strain RFC-1 at 75°C) [Kadri 2018]; n-hexane + 2 reduced rubredoxin + O2 + 2 H+ -> 1-hexanol + 2 oxidized rubredoxin + H2O (during 10 days of incubation, 56% of HXD is degraded by strain RFC-1 at 75°C) [Kadri 2018]
Cofactors in Alcanivorax borkumensis: NAD(P)H [van Beilen 2005a]; rubredoxin (i.e. AlkG) [Naing 2013]
Metals and ions in Alcanivorax borkumensis: Fe2+ (required) [Naing 2013]
Function in Alcanivorax borkumensis: reconstitution of enzyme activity with the purified protein in an assay with purified rubredoxin, purified maize ferredoxin reductase, NADPH, and selected substrates. i.e. bicyclo[4.1.0]heptane (norcarane), bicyclo[3.1.0]hexane (bicyclohexane), methylphenylcyclopropane and deuterated and non-deuterated cyclohexane. Purified AbAlkB hydroxylates substrates by forming a substrate radical, the rate-determining step has a significant C-H bond breaking character [Naing 2013]; physiological function (Alcanivorax borkumensis strain SK2 possesses an AlkB1 alkane hydroxylase that can oxidize medium chain alkanes in the range C5 to C12 and an alkane hydroxylase AlkB2, that oxidizes medium-chain alkanes in the range C8 to C16. It has also been claimed that Alcanivorax borkumensis strain SK2 is able to degrade a large range of alkanes up to C32 and branched aliphatic, as well as isoprenoid hydrocarbons (e.g. phytane), alkylarenes and alkylcycloalkanes. Consequently, hexane can be degraded by the alkane hydroxylase AlkB1, hexadecane can be degraded by the alkane hydroxylase AlkB2 and the motor oil can be degraded by both AlkB1 and AlkB2, since it contains a mixture of C10-C50 other than monoaromatic and polyaromatic hydrocarbons. The additional existence of different lipases/esterases allows the strain to grow on hexane, hexadecane, and motor oil at high concentrations) [Kadri 2018]
Localisation in Alcanivorax borkumensis: membrane [van Beilen 2005a]; membrane (integral membrane protein with six membrane-spanning segments) [Smits 2002]
Source tissue in Alcanivorax borkumensis: culture condition:n-octane-grown cell [Naing 2013]
Molecular weight in Alcanivorax borkumensis: 150000 Da (above, native enzyme, gel filtration) [Naing 2013]
pH optimum in Alcanivorax borkumensis: 7.4 (assay at) [Naing 2013]; 8 (with all substrates, crude enzyme extract) [Kadri 2018]
pH range in Alcanivorax borkumensis: 3-10 (activity range with substrates hexane and hexadecane and with motor oil, crude enzyme extract, profiles overview) [Kadri 2018]
Temperature optimum in Alcanivorax borkumensis: 37 °C (assay at) [Naing 2013]; 70 °C (with substrate motor oil, crude enzyme extract) [Kadri 2018]; 75 °C (with substrates hexane and hexadecane, crude enzyme extract) [Kadri 2018]
Temperature range in Alcanivorax borkumensis: 50-85 °C (crude enzyme extract, with hexadecane and hexane: optimum activity at 70°C, 40% of maximal activity at 60°C and 80°C, poor activity below 50°C and no activity above 90°C. With motor oil: optimum activity at 75°C, 60% of maximal activity at 65°C and 85°C, poor activity below 40°C and no activity above 90-95°C. Profiles overview) [Kadri 2018]
Cloning in Alcanivorax borkumensis: expressed in Pseudomonas putida strain GPo12 [van Beilen 2006]
Purification in Alcanivorax borkumensis: native enzyme is solubilized from membranes and further purified by anion exchange chromatography and gel filtration [Naing 2013]
Names used in Alcanivorax borkumensis: Gpo1 [Smits 2002]; CYP153A [van Beilen 2006]; cytochrome P450 alkane hydroxylase [van Beilen 2006]; alkane hydroxylase [Naing 2013, Kadri 2018]; AlkB [Naing 2013]; alkane 1-monooxygenase 1 (UniProt) [Kadri 2018]; alkane 1-monooxygenase 2 (UniProt) [Kadri 2018]; AlkB1 [Kadri 2018]; AlkB2 [Kadri 2018]

Protein in Arabidopsis thaliana: studied in [Coon 2005, Benveniste 2006]; CYP86A1 (P48422) [Hoefer 2008]; CYP86B1 (Q9FMY1) [Compagnon 2009]
Substrates and products in Arabidopsis thaliana: fatty acid + NAD(P)H + H+ + O2 -> omega-hydroxy fatty acid + NAD(P)+ + H2O [Coon 2005]; lauric acid + NAD(P)H + H+ + O2 -> 12-hydroxydodecanoic acid + NAD(P)+ + H2O [Benveniste 2006]; suberin + NADPH + H+ + O2 -> ? + NADP+ + H2O [Hoefer 2008]
Cofactors in Arabidopsis thaliana: NAD(P)H [Coon 2005]; NADPH [Benveniste 2006, Hoefer 2008]
Metals and ions in Arabidopsis thaliana: Fe2+ (non-heme iron enzyme) [Coon 2005]
Function in Arabidopsis thaliana: physiological function (is a key enzyme for aliphatic root suberin biosynthesis. In contrast to wild-type, no CYP86A1 transcript in total RNA from horst-1 seedlings (carries the T-DNA insertion in the first exon of CYP86A1) and horst-2 seedlings (T-DNA insertion is located in the second exon). Complemented CYP86A1-transformed horst-1 plants reveal a quantitative and qualitative aliphatic suberin composition similar to the wild-type) [Hoefer 2008]; malfunction (loss-of-function cyp86B1/ralph mutants display a novel suberin monomer composition. Complete knockout of CYP86B1 in ralph1 and ralph2 leads to an almost complete lack of C22 and C24 omega-hydroxyacids and alpha,omega-dicarboxylic fatty acids in the seed coat polyester and is accompanied by a strong increase in C22 and C24 unsubstituted, saturated fatty acids) [Compagnon 2009]; physiological function (CYP86B1 is involved in polyester monomer biosynthesis during the course of plant development, has a role in suberin biogenesis) [Compagnon 2009]; malfunction (mutations in CYP703A2 or CYP704B1 genes result in pollen with remarkably similar zebra phenotypes (impaired pollen walls that lack a normal exine layer and exhibit a characteristic striped surface). Double and triple mutant combinations do not result in the appearance of novel phenotypes or enhancement of single mutant phenotypes) [Dobritsa 2009]; physiological function (CYP703A2 and CYP704B1 together with the fatty acyl reductase MALE STERILITY2 are required to provide an indispensable subset of fatty acid-derived components within the sporopollenin biosynthesis framework) [Dobritsa 2009]
Localisation in Arabidopsis thaliana: endoplasmic reticulum (transgenic expression of CYP86A1 fused to GFP distributes CYP86A1 to the endoplasmic reticulum, indicating that suberin monomer biosynthesis takes place in this sub-cellular compartment before intermediates are exported in the apoplast) [Hoefer 2008]; chloroplast (guard cells in the epidermis) [Compagnon 2009]; endoplasmic reticulum (predominant localization) [Compagnon 2009]
Source tissue in Arabidopsis thaliana: no detectable CYP86A1 transcript levels in above-ground organs such as leaves, stems, flowers, and siliques [Hoefer 2008]; root (strong root specificity and a localized expression in the root endodermis, high expression levels in all three root zones from the tip to the base) [Hoefer 2008]; epidermis (guard cells) [Compagnon 2009]; root (highly expressed) [Compagnon 2009]; seed (elevated expression) [Compagnon 2009]
Variants in Arabidopsis thaliana: in the insertion mutant lines cyp86b1-1 and cyp86b1-2 ralph1 (root aliphatic plant hydroxylase1) and ralph2, respectively, transcript levels are at the detection limit. Transgenic lines ralph3 and ralph4 expressing RNAi constructs show significant down-regulation of CYP86B1 transcript levels [Compagnon 2009]
Cloning in Arabidopsis thaliana: expressed in Saccharomyces cerevisiae strain WAT11 [Benveniste 2006]; the 1.4 kb putative promoter region upstream of the predicted CYP86A1 start codon fused in frame to the beta-glucuronidase gene and used to transform wild-type Arabidopsis under the control of the native promoter. Transgenic expression of CYP86A1 fused to GFP, CYP86A1:GFP heterologously and transiently expressed under the control of the CaMV35S-promoter in the epidermis of Nicotiana benthamiana leaves [Hoefer 2008]; CYP86B1-YFP fusion protein expressed under the control of the 35S promoter in a transient expression assay in Nicotiana benthamiana leaves. ProCYP86B1::GUS transgenic plants [Compagnon 2009]
Names used in Arabidopsis thaliana: Fatty acid omega-hydroxylase [Coon 2005, Benveniste 2006, Hoefer 2008]; FA omega-hydroxylase [Benveniste 2006]; CYP86A1 [Hoefer 2008]; CYP86B1 [Compagnon 2009]; very long chain fatty acid hydroxylase [Compagnon 2009]

Protein in Fusarium oxysporum: studied in [Nakayama 1994, Nakayama 1996]
Natural substrates and products in Fusarium oxysporum: n-alkane + NAD(P)H + H+ + O2 -> n-alkanol + NAD(P)+ + H2O [Nakayama 1994, Nakayama 1996]
Substrates and products in Fusarium oxysporum: fatty acid + NAD(P)H + H+ + O2 -> omega-hydroxy fatty acid + NAD(P)+ + H2O (NADPH-P-450 reductase and omega-hydrolase are 1 protein) [Nakayama 1994]; lauric acid + NAD(P)H + H+ + O2 -> 12-hydroxydodecanoic acid + NAD(P)+ + H2O [Nakayama 1994, Nakayama 1996]; palmitic acid + NAD(P)H + H+ + O2 -> 16-hydroxyhexadecanoic acid + NAD(P)+ + H2O [Nakayama 1994, Nakayama 1996]; (n-1)-alkanoate + NADPH + H+ + O2 -> (omega-1)-hydroxy-n-alkanoate + NADP+ + H2O [Nakayama 1996]; fatty acid + NAD(P)H + H+ + O2 -> omega-hydroxy fatty acid + NAD(P)+ + H2O [Nakayama 1996]
Cofactors in Fusarium oxysporum: FAD [Nakayama 1994, Nakayama 1996]; FMN [Nakayama 1994, Nakayama 1996]; NADPH [Nakayama 1994, Nakayama 1996]
Metals and ions in Fusarium oxysporum: Fe (addition of hemine enhances activity to 240%) [Nakayama 1994]
Activators (+) in Fusarium oxysporum: Emulgen 913 (needs detergent 0.1%) [Nakayama 1994]
Inhibitors (-) in Fusarium oxysporum: 8-hydroxyquinoline (no inhibition) [Nakayama 1994]; CO [Nakayama 1994]; diethyldithiocarbamate (reduces activity to 88%) [Nakayama 1994]; KCN [Nakayama 1994]; menadione [Nakayama 1994]; no inhibition by metyrapone [Nakayama 1994]
KM in Fusarium oxysporum: 0.15 mM for lauric acid [Nakayama 1996]
Specific activity in Fusarium oxysporum: 6.5 µmol/min/mg (hydroxylation of lauric acid) [Nakayama 1996]
Localisation in Fusarium oxysporum: microsome [Nakayama 1994, Nakayama 1996]
Molecular weight in Fusarium oxysporum: 118000 Da (SDS-PAGE) [Nakayama 1996]
pH optimum in Fusarium oxysporum: 7 [Nakayama 1994]; 6.5 (assay conditions) [Nakayama 1996]
Temperature optimum in Fusarium oxysporum: 25 °C (assay conditions) [Nakayama 1996]

Protein in Rattus norvegicus: studied in [Hoch 2000, Coon 2005]; male sprague-dawley rats [Inoue 2009]; adult male Wistar rats [Lv 2008]
Natural substrates and products in Rattus norvegicus: n-alkane + NAD(P)H + H+ + O2 -> n-alkanol + NAD(P)+ + H2O [Hoch 2000]
Substrates and products in Rattus norvegicus: arachidonic acid + NAD(P)H + H+ + O2 -> 20-hydroxyicosa-5,8,11,14-tetraenoic acid + NAD(P)+ + H2O [Hoch 2000]; fatty acid + NAD(P)H + H+ + O2 -> omega-hydroxy fatty acid + NAD(P)+ + H2O (chain length C12-C16, arachidonic acid and oleic acid) [Hoch 2000]; lauric acid + NAD(P)H + H+ + O2 -> 12-hydroxydodecanoic acid + NAD(P)+ + H2O [Hoch 2000]; fatty acid + NAD(P)H + H+ + O2 -> omega-hydroxy fatty acid + NAD(P)+ + H2O [Coon 2005]; arachidonic acid + NAD(P)H + H+ + O2 -> (5Z,8Z,11Z,14Z)-20-hydroxyeicosa-5,8,11,14-tetraenoic acid + NAD(P)+ + H2O [Inoue 2009, Lv 2008]
Cofactors in Rattus norvegicus: NAD(P)H [Coon 2005]
Metals and ions in Rattus norvegicus: Fe2+ (non-heme iron enzyme) [Coon 2005]
Inhibitors (-) in Rattus norvegicus: (E)-N'-(4-butyl-2-methylphenyl)-N-hydroxyformimidamide (HET0016, diminishes TRPC6-like channel activity in myocytes) [Inoue 2009]; 17-octadecynoic acid (irreversible CYP omega-hydroxylase inhibitor, significantly inhibits myocardial apoptosis) [Lv 2008]; N-hydroxy-N'-(4-n-butyl-2-methylphenyl)formamidine (HET0016, a potent and selective inhibitor of CYP omega-hydroxylase, significantly inhibits myocardial apoptosis. Pretreatment with PD98059, the inhibitor of ERK1/2, but not SB203580 or SP600125, almost completely blocks the effect exerted by HET0016. Exogenous 20-hydroxyeicosatetraenoic acid administration exerts opposite effects) [Lv 2008]; N-methylsulfonyl-12, 12-dibromododec-11-enamide (a selective CYP omega-hydroxylase inhibitor, significantly inhibits myocardial apoptosis) [Lv 2008]
Function in Rattus norvegicus: physiological function (simultaneous operation of receptor and mechanical stimulations may synergistically amplify transmembrane Ca2+ mobilization through the activation of the non-voltage-gated Ca2+ entry/depolarization channel TRPC6, thereby enhancing the vascular tone via phospholipase C/diacylglycerol and phospholipase A(2)/omega-hydroxylase/20-hydroxyeicosatetraenoic acid pathways) [Inoue 2009]; physiological function (CYP omega-hydroxylase inhibition exerts significant anti-apoptosis effects, at least in part, by activation of ERK1/2 in ischemia/reperfusion heart. Inhibition reduces the infarct size of heart, decreases DNA fragmentation, reduces TUNEL-positive cells, attenuates caspase-3 activation, and modulates genes associated with apoptosis in rats rendered ischemia followed by reperfusion) [Lv 2008]
Localisation in Rattus norvegicus: cytosol [Inoue 2009]
Source tissue in Rattus norvegicus: liver [Hoch 2000]; A7r5 cell [Inoue 2009]
Cloning in Rattus norvegicus: expressed in Escherichia coli, genes CYP4A1, CYP4A2, CYP4A3 and CYP4A8 [Hoch 2000]
Names used in Rattus norvegicus: Fatty acid omega-hydroxylase [Coon 2005]; omega hydroxylase [Inoue 2009]; CYP omega hydroxylase [Lv 2008]; cytochrome P450 omega hydroxylase [Lv 2008]

Protein in Pseudomonas aeruginosa: studied in [Matsuyama 1981, Smits 2002, Liu 2014]; strains RR1 and PAO1 [Marin 2003]; A0A097BPW7, A0A097BPZ8 (A0A097BPZ8: isoform AlkB1) [Wang 2017]
Natural substrates and products in Pseudomonas aeruginosa: n-alkane + NAD(P)H + H+ + O2 -> n-alkanol + NAD(P)+ + H2O [Matsuyama 1981, Marin 2003]
Substrates and products in Pseudomonas aeruginosa: n-hexadecane + NADPH + H+ + O2 -> n-hexadecanol + NADP+ + H2O [Matsuyama 1981]; substrates are alkanes of chain length C12 to C16 [Smits 2002]
Cofactors in Pseudomonas aeruginosa: NADPH [Matsuyama 1981]; NAD(P)H [Marin 2003]
Function in Pseudomonas aeruginosa: physiological function (an isoform AlkB1 mutant demonstrates a markedly lower degradative rate for C21 to C32 n-alkanes compared to wild-type. An isoform AlkB1/AlkB2 a double mutant shows a trend towards recovery when C20-C24 are used as sole carbon source) [Wang 2017]; physiological function (isoform AlkB2 acts in the early growth phase and plays a major role in the utilization of C12-C18. An isoform AlkB1/AlkB2 a double mutant shows a trend towards recovery when C20-C24 are used as sole carbon source) [Wang 2017]; physiological function (for the medium-chain n-alkanes (C12-C16), single-knockout mutants of isoforms AlkB1 and AlkB2 show an obvious delay as compared to the wild type SJTD-1, and double-knockout mutants cannot utilize the n-alkanes at all. The loss of AlkB2 show a more pronounced effect on the cell growth than the loss of AlkB1. The poor viability of the double mutant recovers to a normal state when C18-C24 alkanes are used as the sole source of carbon) [Liu 2014]
Expression in Pseudomonas aeruginosa: up-regulated (expression of AlkB1 is induced by C12-C16 alkanes, expression of AlkB2 by C12-C24 alkanes) [Liu 2014]
Localisation in Pseudomonas aeruginosa: membrane [Marin 2003]; membrane (integral membrane protein with six membrane-spanning segments) [Smits 2002]
Subunits in Pseudomonas aeruginosa: x * 42100, calculated for isoform AlkB1, x * 41600, calculated for isoform AlkB2 [Liu 2014]
Molecular weight in Pseudomonas aeruginosa: 800000 Da (gel filtration) [Matsuyama 1981]
Cloning in Pseudomonas aeruginosa: expression in Escherichia coli [Wang 2017]
Application in Pseudomonas aeruginosa: degradation (strain SJTD-1 efficiently mineralizes medium- and long-chain n-alkanes (C12-C30) as its sole carbon source within seven days, showing optimal growth on n-hexadecane, followed by n-octadecane, and n-eicosane. In 36 h, 500 mg/l of tetradecane, hexadecane, and octadecane are transformed completely; and 2 g/l n-hexadecane is degraded to undetectable levels within 72 h) [Liu 2014]
Names used in Pseudomonas aeruginosa: two genetic homologs, alkB1 and alkB2, genes are expressed at different growth phases, alkB2 expressed in early exponential phase, alkB1 expressed in late exponential phase [Marin 2003]; Gpo1 [Smits 2002]; alkane-1-monooxygenase 1 [Wang 2017]; alkane-1-monooxygenase 2 [Wang 2017]; AlkB1 [Wang 2017]; AlkB2 [Wang 2017]

References:
[Matsuyama 1981] Matsuyama, H.; Nakahara, T.; Minoda, Y. A new n-alkane oxidation system from Pseudomonas aeruginosa S7B1 (1981), Agric. Biol. Chem., 45, 9-14.
[Sawamura 1993] Sawamura, A.; Kusunose, E.; Satouchi, K.; Kusunose, M. Catalytic properties of rabbit kidney fatty acid omega-hydroxylase cytochrome P-450ka2 (CYP4A7) (1993), Biochim. Biophys. Acta, 1168, 30-36.
[Nakayama 1994] Nakayama, N.; Shoun, H. Fatty acid hydroxylase of the fungus Fusarium oxysporum is possibly a fused protein of cytochrome P-450 and its reductase (1994), Biochem. Biophys. Res. Commun., 202, 586-590.
[Nakayama 1996] Nakayama, N.; Takemae, A.; Shoun, H. Cytochrome P450foxy, a catalytically self-sufficient fatty acid hydroxylase of the fungus Fusarium oxysporum (1996), J. Biochem., 119, 435-440.
[Helvig 1997] Helvig, C.; Alayrac, C.; Mioskowski, C.; Koop, D.; Poullain, D.; Durst, F.; Salaun, J.P. Suicide inactivation of cytochrome P450 by midchain and terminal acetylenes. A mechanistic study of inactivation of a plant lauric acid omega-hydroxylase (1997), J. Biol. Chem., 272, 414-421.
[Koike 1997] Koike, K.; Kusunose, E.; Nishikawa, Y.; Ichihara, K.; Inagaki, S.; Takagi, H.; Kikuta, Y.; Kusunose, M. Purification and characterization of rabbit small intestinal cytochromes P450 belonging to CYP2J and CYP4A subfamilies (1997), Biochem. Biophys. Res. Commun., 232, 643-647.
[Hoch 2000] Hoch, U.; Zhang, Z.; Kroetz, D.L.; Ortiz de Montellano, P.R. Structural determination of the substrate specificities and regioselectivities of the rat and human fatty acid omega-hydroxylases (2000), Arch. Biochem. Biophys., 373, 63-71.
[Loughran 2000] Loughran, P.A.; Roman, L.J.; Aitken, A.E.; Miller, R.T.; Masters, B.S. Identification of unique amino acids that modulate CYP4A7 activity (2000), Biochemistry, 39, 15110-15120.
[Marin 2003] Marin, M.M.; Yuste, L.; Rojo, F. Differential expression of the components of the two alkane hydroxylases from Pseudomonas aeruginosa (2003), J. Bacteriol., 185, 3232-3237.
[van Beilen 2005a] van Beilen, J.B.; Smits, T.H.; Roos, F.F.; Brunner, T.; Balada, S.B.; Rothlisberger, M.; Witholt, B. Identification of an amino acid position that determines the substrate range of integral membrane alkane hydroxylases (2005), J. Bacteriol., 187, 85-91.
[Smits 2002] Smits, T.H.; Balada, S.B.; Witholt, B.; van Beilen, J.B. Functional analysis of alkane hydroxylases from gram-negative and gram-positive bacteria (2002), J. Bacteriol., 184, 1733-1742.
[van Beilen 2006] van Beilen, J.B.; Funhoff, E.G.; van Loon, A.; Just, A.; Kaysser, L.; Bouza, M.; Holtackers, R.; Roethlisberger, M.; Li, Z.; Witholt, B. Cytochrome P450 alkane hydroxylases of the CYP153 family are common in alkane-degrading eubacteria lacking integral membrane alkane hydroxylases (2006), Appl. Environ. Microbiol., 72, 59-65.
[Coon 2005] Coon, M.J. Omega oxygenases: Nonheme-iron enzymes and P450 cytochromes (2005), Biochem. Biophys. Res. Commun., 338, 378-385.
[Benveniste 2006] Benveniste, I.; Saito, T.; Wang, Y.; Kandel, S.; Huang, H.; Pinot, F.; Kahn, R.A.; Salauen, J.; Shimoji, M. Evolutionary relationship and substrate specificity of Arabidopsis thaliana fatty acid omega-hydroxylase (2006), Plant Sci., 170, 326-338.
[Inoue 2009] Inoue, R.; Jensen, L.J.; Jian, Z.; Shi, J.; Hai, L.; Lurie, A.I.; Henriksen, F.H.; Salomonsson, M.; Morita, H.; Kawarabayashi, Y.; Mori, M.; Mori, Y.; Ito, Y. Synergistic activation of vascular TRPC6 channel by receptor and mechanical stimulation via phospholipase C/diacylglycerol and phospholipase A2/omega-hydroxylase/20-HETE pathways (2009), Circ. Res., 104, 1399-1409.
[Lv 2008] Lv, X.; Wan, J.; Yang, J.; Cheng, H.; Li, Y.; Ao, Y.; Peng, R. Cytochrome P450 omega-hydroxylase inhibition reduces cardiomyocyte apoptosis via activation of ERK1/2 signaling in rat myocardial ischemia-reperfusion (2008), Eur. J. Pharmacol., 596, 118-126.
[Hoefer 2008] Hoefer, R.; Briesen, I.; Beck, M.; Pinot, F.; Schreiber, L.; Franke, R. The Arabidopsis cytochrome P450 CYP86A1 encodes a fatty acid omega-hydroxylase involved in suberin monomer biosynthesis (2008), J. Exp. Bot., 59, 2347-2360.
[Compagnon 2009] Compagnon, V.; Diehl, P.; Benveniste, I.; Meyer, D.; Schaller, H.; Schreiber, L.; Franke, R.; Pinot, F. CYP86B1 is required for very long chain omega-hydroxyacid and alpha, omega -dicarboxylic acid synthesis in root and seed suberin polyester (2009), Plant Physiol., 150, 1831-1843.
[Dobritsa 2009] Dobritsa, A.A.; Shrestha, J.; Morant, M.; Pinot, F.; Matsuno, M.; Swanson, R.; Moller, B.L.; Preuss, D. CYP704B1 is a long-chain fatty acid omega-hydroxylase essential for sporopollenin synthesis in pollen of Arabidopsis (2009), Plant Physiol., 151, 574-589.
[Li 2013] Li, P.; Wang, L.; Feng, L. Characterization of a novel Rieske-type alkane monooxygenase system in Pusillimonas sp. strain T7-7 (2013), J. Bacteriol., 195, 1892-1901.
[Naing 2013] Naing, S.H.; Parvez, S.; Pender-Cudlip, M.; Groves, J.T.; Austin, R.N. Substrate specificity and reaction mechanism of purified alkane hydroxylase from the hydrocarbonoclastic bacterium Alcanivorax borkumensis (AbAlkB) (2013), J. Inorg. Biochem., 121, 46-52.
[Wang 2017] Wang, Y.; Nie, M.; Wan, Y.; Tian, X.; Nie, H.; Zi, J.; Ma, X. Functional characterization of two alkane hydroxylases in a versatile Pseudomonas aeruginosa strain NY3 (2017), Ann. Microbiol., 67, 459-468 .
[Liu 2014] Liu, H.; Xu, J.; Liang, R.; Liu, J. Characterization of the medium- and long-chain n-alkanes degrading Pseudomonas aeruginosa strain SJTD-1 and its alkane hydroxylase genes (2014), PLoS ONE, 9, e105506 .
[Kadri 2018] Kadri, T.; Rouissi, T.; Magdouli, S.; Brar, S.K.; Hegde, K.; Khiari, Z.; Daghrir, R.; Lauzon, J.M. Production and characterization of novel hydrocarbon degrading enzymes from Alcanivorax borkumensis (2018), Int. J. Biol. Macromol., 112, 230-240.